EC 6.3.2.16: D-alanine-alanyl-poly(glycerolphosphate) ligase (BRENDA)
Reaction: ATP + D-alanine + alanyl-poly(glycerolphosphate) = ADP + phosphate + D-alanyl-alanyl-poly(glycerolphosphate)
Class: Ligases > Forming carbon-nitrogen bonds > Acid—amino-acid ligases (peptide synthases)
Synonyms: D-Alanyl-alanyl-polyglycerolphosphate synthetase, D-Alanine:membrane-acceptor ligase, Synthetase, D-alanylalanylpoly(phosphoglycerol), D-Alanyl-poly(phosphoglycerol) synthetase, D-Alanine-membrane acceptor-ligase, D-Alanine:membrane acceptor ligase

Protein:
- Lacticaseibacillus casei [Reusch 1971]

Natural substrates and products:
- ATP + D-Ala + membrane-acceptor -> ? (reaction is responsible for the incorporation of D-Ala into membranes of Lactobacillus casei, involved in the synthesis of teichoic acids); Lacticaseibacillus casei [Reusch 1971]

Substrates and products:
- ADP + D-Ala + membrane-acceptor -> AMP + phosphate + D-alanyl-membrane acceptor (83% of the activity relative to ATP); Lacticaseibacillus casei [Reusch 1971]
- ATP + D-2-amino-n-butanoate + membrane-acceptor -> ADP + phosphate + D-2-aminobutanoyl-membrane acceptor; Lacticaseibacillus casei [Reusch 1971]
- ATP + D-Ala + membrane-acceptor -> ADP + phosphate + D-alanyl-membrane acceptor (no activity with L-Ala); Lacticaseibacillus casei [Reusch 1971]
- CTP + D-Ala + membrane-acceptor -> CDP + phosphate + D-alanyl-membrane acceptor (107% of the activity relative to ATP); Lacticaseibacillus casei [Reusch 1971]
- GTP + D-Ala + membrane-acceptor -> GDP + phosphate + D-alanyl-membrane acceptor (84% of the activity relative to ATP); Lacticaseibacillus casei [Reusch 1971]
- UTP + D-Ala + membrane-membrane acceptor -> UDP + phosphate + D-alanyl-membrane acceptor (126% of the activity relative to ATP); Lacticaseibacillus casei [Reusch 1971]

Metals and ions:
- Ba2+ (stimulates); Lacticaseibacillus casei [Reusch 1971]
- Ca2+ (stimulates); Lacticaseibacillus casei [Reusch 1971]
- Co2+ (stimulates); Lacticaseibacillus casei [Reusch 1971]
- Mg2+ (stimulates); Lacticaseibacillus casei [Reusch 1971]
- Mn2+ (stimulates); Lacticaseibacillus casei [Reusch 1971]

Inhibitors (-):
- Cu2+; Lacticaseibacillus casei [Reusch 1971]
- D-2-amino-n-butanoate; Lacticaseibacillus casei [Reusch 1971]
- D-Ser; Lacticaseibacillus casei [Reusch 1971]
- DL-2-Amino-n-butanoyl hydroxamate; Lacticaseibacillus casei [Reusch 1971]
- DL-Ala amide; Lacticaseibacillus casei [Reusch 1971]
- DL-Alanine hydroxamate; Lacticaseibacillus casei [Reusch 1971]
- Ni2+; Lacticaseibacillus casei [Reusch 1971]

KM:
- 0.018 mM for D-Ala; Lacticaseibacillus casei [Reusch 1971]
- 0.85 mM for D-2-amino-n-butanoate; Lacticaseibacillus casei [Reusch 1971]
- 3.3 mM for ATP; Lacticaseibacillus casei [Reusch 1971]

Molecular weight:
- 58000 Da (gel filtration); Lacticaseibacillus casei [Reusch 1971]

pH optimum:
- 6.5-7; Lacticaseibacillus casei [Reusch 1971]

References:
[Reusch 1971] Reusch, V.M.; Neuhaus, F.C. D-Alanine:membrane acceptor ligase from Lactobacillus casei (1971), J. Biol. Chem., 246, 6136-6143.